alpha-carotene,[reduced NADPH---hemoprotein reductase]:oxygen oxidoreductase (3-hydroxylating)
KEGG reaction R07850

## Equation
alpha-Carotene + [Reduced NADPH---hemoprotein reductase] + Oxygen <=> alpha-Cryptoxanthin + [Oxidized NADPH---hemoprotein reductase] + H2O

## Compounds
H2O (C00001, H2O)
Oxygen (C00007, O2)
[Reduced NADPH---hemoprotein reductase] (C03024)
[Oxidized NADPH---hemoprotein reductase] (C03161)
alpha-Carotene (C05433, C40H56)
alpha-Cryptoxanthin (C15981, C40H56O)

## Substrate-product pairs
alpha-Carotene / alpha-Cryptoxanthin (RC01963)

## Pathways
Carotenoid biosynthesis (map00906)

## Enzymes
1.14.99.46 pyrimidine oxygenase (EC 1.14.14.158)

## Orthologs
carotenoid epsilon hydroxylase (LUT1, CYP97C1, K09837): Arabidopsis LUT1

## Cross-references
RHEA: 30402
